MNXR179169: Phosphatidylglycerol phosphate phosphatase A

Reaction: pglyp_BS (MNXM589010) + H2O (WATER) = Phosphatidylglycerol (MNXM725992) + phosphate (MNXM9)
Not balanced or not checked.
Compounds:
- pglyp_BS (MNXM589010; seedM:cpd29686)
- H2O (WATER; mnx:WATER), H2O, charge 0, SMILES [H]O[H]
- Phosphatidylglycerol (MNXM725992; seedM:cpd11652), C8H12O10P*2, charge -1, SMILES [*]C(=O)OC[C@H](COP(=O)([O-])OC[C@@H](O)CO)OC([*])=O
- phosphate (MNXM9; chebi:43474), HO4P, charge -2, SMILES [H]OP(=O)([O-])[O-]

The same reaction in each source database:
- ModelSEED rxn30211 (Phosphatidylglycerol phosphate phosphatase A; U9): H2O + pglyp_BS = Phosphate + H+ + Phosphatidylglycerol
